MNXR129386: amine N-methyltransferase

Reaction: S-adenosyl-L-homocysteine + H(+) + 1-methyl-1H-imidazole = (S)-S-adenosyl-L-methionine + 1H-imidazole
Mass and charge balanced.
Compounds:
- S-adenosyl-L-homocysteine (MNXM1102167; chebi:57856), C14H20N6O5S, charge 0, SMILES NC1=NC=NC2=C1N=CN2[C@@H]1O[C@H](CSCC[C@H]([NH3+])C(=O)[O-])[C@@H](O)[C@H]1O
- H(+) (MNXM1; mnx:PROTON), H, charge 1, SMILES [H+]
- 1-methyl-1H-imidazole (MNXM32844; chebi:113454), C4H6N2, charge 0, SMILES CN1C=CN=C1
- (S)-S-adenosyl-L-methionine (MNXM1363766; chebi:142094), C15H23N6O5S, charge 1, SMILES C[S@@+](CC[C@H]([NH3+])C(=O)[O-])C[C@H]1O[C@@H](N2C=NC3=C2N=CN=C3N)[C@H](O)[C@@H]1O
- 1H-imidazole (MNXM1364499; chebi:16069), C3H4N2, charge 0, SMILES C1=CNC=N1
EC numbers: 2.1.1.49 (amine N-methyltransferase)

The same reaction in each source database:
- SABIO-RK 10042: S-Adenosyl-L-methionine + Imidazole = S-Adenosyl-L-homocysteine + N-Methylimidazole
